thiamine diphosphate biosynthesis II (Bacillus) (MetaCyc pathway; reactions matched in BKMS-react)

- thiamine phosphate synthase (EC 2.5.1.3) [Saccharomyces cerevisiae S288C THI6; Escherichia coli K-12 thiE; Arabidopsis thaliana TH1; Bacillus subtilis subsp. subtilis str. 168 thiE]: 4-amino-2-methyl-5-(diphosphomethyl)pyrimidine + 2-(2-carboxy-4-methylthiazol-5-yl)ethyl phosphate = diphosphate + thiamine phosphate + CO2
   note: Studies with the enzyme from Bacillus subtilis suggested that the preferred substrate for the enzyme in vivo is |FRAME: CPD-13576| |CITS: [21534620]|. However, the enzyme also accepts |FRAME:THZ-P| with similar efficiency.; natural substrates
   ids: MetaCyc RXN-12610; BRENDA BR51525
- thymidine kinase (EC 2.7.1.21) [Homo sapiens TK1, TK2; Mus musculus Tk1, Tk2; Escherichia coli K-12 tdk; Arabidopsis thaliana TK1A, TK1B; Bacillus subtilis subsp. subtilis str. 168 tdk]; T2-induced deoxynucleotide kinase (EC 2.7.4.12); (deoxy)nucleoside-phosphate kinase (EC 2.7.4.13); thiamine-phosphate kinase (EC 2.7.4.16) [Escherichia coli K-12 thiL; Bacillus subtilis subsp. subtilis str. 168 thiL]; adenylate kinase (EC 2.7.4.3) [Homo sapiens AK1, AK2, AK5, AK6, AK7, AK8; Mus musculus Ak1, Ak2, Ak5, Ak6, Ak7, Ak8; Saccharomyces cerevisiae S288C ADK1, FAP7; Escherichia coli K-12 adk; Arabidopsis thaliana ADK, At5g47840, ADK2, ADK1, At5g35170, At2g39270, AAK6, At3g01820; Bacillus subtilis subsp. subtilis str. 168 adk]; nucleoside-phosphate kinase (EC 2.7.4.4) [Homo sapiens AK1, AK4, AK9; Mus musculus Ak1, Ak4, Ak9]; guanylate kinase (EC 2.7.4.8) [Homo sapiens GUK1; Mus musculus Guk1; Saccharomyces cerevisiae S288C GUK1; Escherichia coli K-12 gmk; Arabidopsis thaliana GK-1, GK-2, GK3; Bacillus subtilis subsp. subtilis str. 168 gmk]; dTMP kinase (EC 2.7.4.9) [Homo sapiens DTYMK; Mus musculus Dtymk; Saccharomyces cerevisiae S288C CDC8; Escherichia coli K-12 tmk; Arabidopsis thaliana ZEU1; Bacillus subtilis subsp. subtilis str. 168 tmk]: ATP + thiamine phosphate = ADP + thiamine diphosphate
   note: natural substrates
   ids: KEGG R00617,R02094; MetaCyc DTMPKI-RXN,THI-P-KIN-RXN; SABIO-RK 1007,14622,91; BRENDA BR47844,BR48076
Gene names in square brackets are Swiss-Prot proteins with that EC number.